2-Nitrophenol Degradation (MetaCyc pathway class)

ModelSEED biochemistry holds 2 reactions in this class.

Broader classes: Nitrophenol Degradation; Phenolic Compound Degradation; Nitroaromatic Compound Degradation; Aromatic Compound Degradation; Degradation/Utilization/Assimilation

Reactions placed directly in the class:
NADPH + O2 + 4 H+ + 2-Nitrophenol => H2O + NADP + Nitrite + Catechol
  nitrophenol oxygenase, rxn00597; EC 1.14.13.31
2 NADPH + O2 + 3 H+ + 2-Nitrophenol => H2O + 2 NADP + Nitrite + Catechol
  2-nitrophenol,NADPH:oxygen 2-oxidoreductase (2-hydroxylating, nitrite-forming), rxn14269; EC 1.14.13.31